Automatic matches of the figure's words to Caenorhabditis elegans gene names (unchecked): ced-13, cep-1, egl-1, ced-9, ced-4, ced-3, mpk-1, lip-1

Caption: A) Model for the effect of rpoa-2(op259) on the apoptotic network via the Ras/MAPK pathway. CEP-1/p53 activity is induced by irradiation, and increased at baseline in rpoa-2(op259) by an unknown mechanism, but this results in only little germ cell apoptosis. rpoa-2(op259) thus has an additional inhibitory effect on apoptosis downstream of CEP-1 activation, at the level of the core apoptotic machinery (possibly at the level of CED-9). rpoa-2(op259) leads to reduced levels of activated MPK-1 and genetic overactivation of Ras/MAPK restores IR-induced germ cell apoptosis levels in rpoa-2(op259) animals, suggesting that this pathway provides the link. rpoa-2(op259) might influence Ras/MAPK activity by affecting the phosphatase LIP-1. B) Model for the role of the Ras/MAPK pathway as a central and general modulator of germ cell apoptosis levels. Classically, DNA damage-induced and constitutive ‘physiological’ germ cell death have been distinguished, genetically converging only at the level of the core apoptotic machinery. We and others see that the level of Ras/MAPK pathway activity is decisive for the extent of germ cell death, both at standard growth conditions and following ionising irradiation. Furthermore, activated MPK-1 levels are increased soon after irradiation treatment. For constitutive cell death, it remains to be resolved whether Ras/MAPK pathway activity is simply permissive or whether it is a direct part of the induction signalling. Overall, MAP kinase pathways could be acting as a master lever for the sensitivity of germ cells towards further pro-apoptotic stimuli.
Paper: Ribosome Synthesis and MAPK Activity Modulate Ionizing Radiation-Induced Germ Cell Apoptosis in Caenorhabditis elegans . Ralf Eberhard, et al. PLoS Genet. 2013 Nov;9(11):e1003943. PMC3836707, Figure 6
Pathway figure: Ribosome Synthesis and MAPK Activity Modulate Ionizing Radiation-Induced Germ Cell Apoptosis in Caenorhabditis elegans
